Organism: Homo sapiens

Steps, following the curated links (steps without a link are placed after those that make their inputs):

Step 1. AMPK phosphorylates TP53
Inputs: TP53 Tetramer + 4 ATP
Outputs: 4 ADP + p-S15-TP53 Tetramer
Compartment: nucleoplasm
Catalysed by: Activated AMPK heterotrimer, AMP-activated protein kinase activity (EC 2.7.11.1)
AMPK, activated in response to glucose deprivation, phosphorylates TP53 (p53) on serine residue S15, initiating AMPK-dependent cell cycle arrest (Jones et al. 2005). AMPK-dependent phosphorylation of TP73 (p73) appears to be involved in TP53 stabilization upon AMPK activation (Adamovich et al. 2014).
Where:
  TP53 Tetramer = complex of 4 TP53
  p-S15-TP53 Tetramer = complex of 4 p-S15-TP53
  p-S15-TP53: with O-phospho-L-serine at 15
  Activated AMPK heterotrimer = complex of AMPK gamma, AMP, AMPK beta, p-AMPK alpha
  AMPK gamma = any of PRKAG1, PRKAG2, PRKAG3
  AMPK beta = any of PRKAB2, PRKAB1
  p-AMPK alpha = any of p-T172-PRKAA2, p-T183-PRKAA1
  p-T172-PRKAA2: with O-phospho-L-threonine at 172
  p-T183-PRKAA1: with O-phospho-L-threonine at 183
Evidence (PubMed): 24874608, 15866171
Follows, from another pathway: TP53 forms homotetramers
Next: step 7

Step 2. ATM phosphorylates TP53 at S15
Inputs: TP53 Tetramer + 4 ATP
Outputs: 4 ADP + p-S15-TP53 Tetramer
Compartment: nucleoplasm
Catalysed by: p-S1981,Ac-K3016-ATM, protein serine/threonine kinase activity (EC 2.7.11.-)
In response to DNA double strand breaks, serine at position 15 of the TP53 (p53) tumor suppressor protein is rapidly phosphorylated by the ATM kinase. This serves to stabilize the p53 protein. A rise in the levels of the p53 protein induces the expression of p21 cyclin-dependent kinase inhibitor. This prevents the normal progression from G1 to S phase, thus providing a check on replication of damaged DNA (Banin et al. 1998, Canman et al. 1998, Khanna et al. 1998).
Where:
  p-S1981,Ac-K3016-ATM: with O-phospho-L-serine at 1981, N6-acetyl-L-lysine at 3016
Evidence (PubMed): 9733514, 9843217, 9733515
Follows, from another pathway: MRN activates ATM; MRN bound to shortened telomeres activates ATM; TP53 forms homotetramers
Next: step 7, step 5, step 6
Leads on, in another pathway, to: TP53 binds the CDKN1A promoter

Step 3. TP53RK phosphorylates TP53
Inputs: TP53 Tetramer + 4 ATP
Outputs: 4 ADP + p-S15-TP53 Tetramer
Compartment: nucleoplasm
Catalysed by: TP53RK, protein serine/threonine kinase activity (EC 2.7.11.-)
The atypical protein serine/threonine kinase TP53RK (TP53-regulating kinase), also known as PRPK (p53-related protein kinase), phosphorylates TP53 (p53) on serine residue S15 (Abe et al. 2001, Facchin et al. 2003).
Evidence (PubMed): 11546806, 12914926
Follows, from another pathway: TP53 forms homotetramers
Next: step 7

Step 4. ATR phosphorylates TP53
Inputs: TP53 Tetramer + 4 ATP
Outputs: 4 ADP + p-S15-TP53 Tetramer
Compartment: nucleoplasm
Catalysed by: ATR:ATRIP:RPA:3' overhanging ssDNA-DSBs:p-MRN:p-S1981,Ac-K3016-ATM:KAT5:BRCA1-C complex:EXO1,DNA2:BLM,WRN:p-S990,Ac-K1249-BRIP1:RAD17:RFC:RAD9:HUS1:RAD1:RHNO1:TOPBP1, protein serine/threonine kinase activity (active unit: ATR:ATRIP) (EC 2.7.11.-)
ATR, bound to DNA damage sites, phosphorylates TP53 (p53) at serine residue S15. S15 phosphorylation stabilizes TP53 by inhibiting the binding of TP53 to the ubiquitin ligase MDM2 (Tibbetts et al. 1999, Lakin et al. 1999).
Where:
  ATR:ATRIP:RPA:3' overhanging ssDNA-DSBs:p-MRN:p-S1981,Ac-K3016-ATM:KAT5:BRCA1-C complex:EXO1,DNA2:BLM,WRN:p-S990,Ac-K1249-BRIP1:RAD17:RFC:RAD9:HUS1:RAD1:RHNO1:TOPBP1 = complex of RHNO1, ATR:ATRIP:RPA:3' overhanging ssDNA-DSBs:p-MRN:p-S1981,Ac-K3016-ATM:KAT5:BRCA1-C complex:EXO1,DNA2:BLM,WRN:p-S990,Ac-K1249-BRIP1, TOPBP1, RAD17:RFC, 9-1-1 complex
  ATR:ATRIP:RPA:3' overhanging ssDNA-DSBs:p-MRN:p-S1981,Ac-K3016-ATM:KAT5:BRCA1-C complex:EXO1,DNA2:BLM,WRN:p-S990,Ac-K1249-BRIP1 = complex of ATR:ATRIP, RPA:3' overhanging ssDNA-DSBs:p-MRN:p-S1981,Ac-K3016-ATM:KAT5:BRCA1-C complex:EXO1,DNA2:BLM,WRN:p-S990,Ac-K1249-BRIP1
  ATR:ATRIP = complex of ATRIP, ATR
  RPA:3' overhanging ssDNA-DSBs:p-MRN:p-S1981,Ac-K3016-ATM:KAT5:BRCA1-C complex:EXO1,DNA2:BLM,WRN:p-S990,Ac-K1249-BRIP1 = complex of 3' overhanging ssDNA-DSBs:p-MRN:p-S1981,Ac-K3016-ATM:KAT5:BRCA1-C complex:EXO1,DNA2:BLM,WRN:p-S990,Ac-K1249-BRIP1, RPA heterotrimer
  3' overhanging ssDNA-DSBs:p-MRN:p-S1981,Ac-K3016-ATM:KAT5:BRCA1-C complex:EXO1,DNA2:BLM,WRN:p-S990,Ac-K1249-BRIP1 = complex of p-S990,Ac-K1249-BRIP1, BRCA1-C complex, 3' overhanging ssDNA-DSBs:p-MRN:p-S1981,Ac-K3016-ATM:KAT5, EXO1,DNA2:BLM,WRN
  p-S990,Ac-K1249-BRIP1: with O-phospho-L-serine at 990, N6-acetyl-L-lysine at 1249
  BRCA1-C complex = complex of p-5S-BRCA1:p-2T-BARD1, p-S327,T847,T859-RBBP8 homotetramer
  p-5S-BRCA1:p-2T-BARD1 = any of p-S988,S1387,S1423,S1457,S1524-BRCA1:p-T714,T734-BARD1, K6PolyUb,p-5S-BRCA1:K6PolyUb,p-2T-BARD1
  p-S988,S1387,S1423,S1457,S1524-BRCA1:p-T714,T734-BARD1 = complex of p-T714,T734-BARD1, p-5S-BRCA1
  p-T714,T734-BARD1: with O-phospho-L-threonine at 714, O-phospho-L-threonine at 734
  p-5S-BRCA1: with O-phospho-L-serine at 988, O-phospho-L-serine at 1387, O-phospho-L-serine at 1423, O-phospho-L-serine at 1457, O-phospho-L-serine at 1524
  K6PolyUb,p-5S-BRCA1:K6PolyUb,p-2T-BARD1 = complex of K6PolyUb,p-T714,T734-BARD1, K6PolyUb,p-5S-BRCA1
  K6PolyUb,p-T714,T734-BARD1: with ubiquitinylated lysine, O-phospho-L-threonine at 714, O-phospho-L-threonine at 734
  K6PolyUb,p-5S-BRCA1: with O-phospho-L-serine at 988, O-phospho-L-serine at 1387, O-phospho-L-serine at 1423, O-phospho-L-serine at 1457, O-phospho-L-serine at 1524, ubiquitinylated lysine
  p-S327,T847,T859-RBBP8 homotetramer = complex of 4 p-S327,T847,T859-RBBP8
  p-S327,T847,T859-RBBP8: with O-phospho-L-serine at 327, O-phospho-L-threonine at 847, O-phospho-L-threonine at 859
  3' overhanging ssDNA-DSBs:p-MRN:p-S1981,Ac-K3016-ATM:KAT5 = complex of KAT5, 3' overhanging ssDNA-DSBs:p-MRN, p-S1981,Ac-K3016-ATM
  3' overhanging ssDNA-DSBs:p-MRN = complex of 3' overhanging DNA at resected DSB ends, p-MRN
  p-MRN = complex of MRE11A, p-S343-NBN, RAD50
  p-S343-NBN: with O-phospho-L-serine at 343
  EXO1,DNA2:BLM,WRN = any of DNA2:BLM:TOP3A:RMI1:RMI2, EXO1:BLM,WRN, DNA2:WRN
  DNA2:BLM:TOP3A:RMI1:RMI2 = complex of dna2 endonuclease, BTRR complex
  BTRR complex = complex of BLM, RMI2, TOP3A, RMI1
  EXO1:BLM,WRN = complex of BLM,WRN, EXO1
  BLM,WRN = any of BLM, WRN
  DNA2:WRN = complex of dna2 endonuclease, WRN
  RPA heterotrimer = complex of RPA2, RPA1, RPA3
  RAD17:RFC = complex of RFC3, RFC5, RFC2, RFC4, RAD17
  9-1-1 complex = complex of RAD9, HUS1, RAD1
  RAD9 = any of RAD9A, RAD9B
Evidence (PubMed): 9925639, 10435622
Follows, from another pathway: ATR activation at DNA DSBs; TP53 forms homotetramers
Next: step 7, step 5, step 6

Step 5. CHEK1 phosphorylates TP53
Inputs: 4 ATP + p-S15-TP53 Tetramer
Outputs: 4 ADP + p-S15,S20-TP53 Tetramer
Compartment: nucleoplasm
Catalysed by: p-S317,S345-CHEK1, protein serine/threonine kinase activity (EC 2.7.11.-)
CHEK1, activated by ATR-mediated phosphorylation, can phosphorylate TP53 at serine residue S20, resulting in the increased half-life of TP53 (Shieh et al. 2000).
Where:
  p-S15,S20-TP53 Tetramer = complex of 4 p-S15,S20-TP53
  p-S15,S20-TP53: with O-phospho-L-serine at 20, O-phospho-L-serine at 15
  p-S317,S345-CHEK1: with O-phospho-L-serine at 317, O-phospho-L-serine at 345
Evidence (PubMed): 10673501
Follows, from another pathway: Activation of CHEK1 at resected DNA DSBs; Dissociation of the COP1-p53 complex; Recruitment and activation of Chk1
Next: step 19, step 11, step 17, step 8
Leads on, in another pathway, to: TP53 binds the TP53INP1 gene; TP53 binds the NLRC4 gene; TP53 binds the CASP10 gene; TP53 binds TNFRSF10A,TNFRSF10B,TNFRSF10C,TNFRSF10D genes; TP53 binds POU4F1; TP53 binds the BCL6 gene; TP53 binds the PCBP4 gene; TP53 binds the MDM2 gene; BRD7 binds TP53 and EP300; TP53 binds the TRIAP1 gene; ING2 recruits EP300 to TP53; TP53 binds the BTG2 gene; TP53 and CREBBP bind BNIP3L gene; TP53 binds POU4F2; TP53 binds the PMAIP1 (NOXA) promoter; TP53 binds the RABGGTA gene; TP53 in complex with EP300, PRMT1 and CARM1 binds the GADD45A promoter; TP53 binds the NDRG1 gene promoter; TP53 binds the RGCC gene; TP53 binds the CDKN1A promoter; TP53 binds the complex of JMY, EP300 and TTC5; TP53 binds the PLAGL1 gene; TP53 binds the ARID3A gene; TP53 binds the APAF1 gene promoter; TP53 binds the STEAP3 gene; SMYD2 methylates TP53; TP53 or TP63 binds the GSDME gene; TP53 binds ZNF385A gene; TP53 binds the AIFM2 gene promoter; RNF34 or RFFL ubiquitinates phosphorylated TP53; TP53 binds the PMS2 gene; p53 family members bind ASPP1 or ASPP2; TP53 binds the E2F7 gene; SETD8 methylates TP53; TP53 binds the BID gene promoter; SETD9 methylates TP53; KAT6A and PML bind TP53; TP53 binds the IKBIP gene promoter; TP53 binds the CCNK gene; TP53 binds the CASP6 gene; TP53 and E2F4 bind the CDC25C gene; TP53 binds PPP1R13L; TP53 binds the DDB2 gene; TP53 binds the FANCC gene; TP53 and AP-1 bind the MSH2 promoter; TP53 binds the BCL2L14 gene; TP53 binds the PRDM1 gene; TP53 binds the PIDD1 gene; TP53 binds the PLK3 gene; TP53 or TP63 binds the PERP gene; TP53 binds ZNF385A; TP53 binds the BIRC5 gene; TP53 binds the PLK2 gene; TP53 binds the IGFBP3 gene; TP53 binds the MLH1 gene

Step 6. CHEK2 phosphorylates TP53
Inputs: 4 ATP + p-S15-TP53 Tetramer
Outputs: 4 ADP + p-S15,S20-TP53 Tetramer
Compartment: nucleoplasm
Catalysed by: p-S,3T-CHEK2, protein serine/threonine kinase activity (EC 2.7.11.-)
CHEK2 (Chk2) phosphorylates TP53 (p53) at serine residue S20 (Hirao et al. 2000, Shieh et al. 2000, Chehab et al. 2000). Phosphorylation of TP53 at serine residue S20 is necessary for DNA damage-induced TP53 stabilization as it compromises the interaction of TP53 with the ubiquitin ligase MDM2 (Chehab et al. 1999, Chehab et al. 2000). S20 phosphorylation is also required for the induction of TP53-dependent transcripts in response to DNA damage (Hirao et al. 2000).
Where:
  p-S,3T-CHEK2: with O-phospho-L-threonine at 68, O-phospho-L-serine at 379, O-phospho-L-threonine at 383, O-phospho-L-threonine at 387
Evidence (PubMed): 10673501, 10710310, 10673500, 10570149
Follows, from another pathway: p-T68-CHEK2 autophosphorylates; Dissociation of the COP1-p53 complex
Next: step 19, step 11, step 17, step 8
Leads on, in another pathway, to: TP53 binds the TP53INP1 gene; TP53 binds the NLRC4 gene; TP53 binds the CASP10 gene; TP53 binds TNFRSF10A,TNFRSF10B,TNFRSF10C,TNFRSF10D genes; TP53 binds POU4F1; TP53 binds the BCL6 gene; TP53 binds the PCBP4 gene; TP53 binds the MDM2 gene; BRD7 binds TP53 and EP300; TP53 binds the TRIAP1 gene; ING2 recruits EP300 to TP53; TP53 binds the BTG2 gene; TP53 and CREBBP bind BNIP3L gene; TP53 binds POU4F2; TP53 binds the PMAIP1 (NOXA) promoter; TP53 binds the RABGGTA gene; TP53 in complex with EP300, PRMT1 and CARM1 binds the GADD45A promoter; TP53 binds the NDRG1 gene promoter; TP53 binds the RGCC gene; TP53 binds the CDKN1A promoter; TP53 binds the complex of JMY, EP300 and TTC5; TP53 binds the PLAGL1 gene; TP53 binds the ARID3A gene; TP53 binds the APAF1 gene promoter; TP53 binds the STEAP3 gene; SMYD2 methylates TP53; TP53 or TP63 binds the GSDME gene; TP53 binds ZNF385A gene; TP53 binds the AIFM2 gene promoter; RNF34 or RFFL ubiquitinates phosphorylated TP53; TP53 binds the PMS2 gene; p53 family members bind ASPP1 or ASPP2; TP53 binds the E2F7 gene; SETD8 methylates TP53; TP53 binds the BID gene promoter; SETD9 methylates TP53; KAT6A and PML bind TP53; TP53 binds the IKBIP gene promoter; TP53 binds the CCNK gene; TP53 binds the CASP6 gene; TP53 and E2F4 bind the CDC25C gene; TP53 binds PPP1R13L; TP53 binds the DDB2 gene; TP53 binds the FANCC gene; TP53 and AP-1 bind the MSH2 promoter; TP53 binds the BCL2L14 gene; TP53 binds the PRDM1 gene; TP53 binds the PIDD1 gene; TP53 binds the PLK3 gene; TP53 or TP63 binds the PERP gene; TP53 binds ZNF385A; TP53 binds the BIRC5 gene; TP53 binds the PLK2 gene; TP53 binds the IGFBP3 gene; TP53 binds the MLH1 gene

Step 7. PLK3 phosphorylates TP53
Inputs: 4 ATP + p-S15-TP53 Tetramer
Outputs: 4 ADP + p-S15,S20-TP53 Tetramer
Compartment: nucleoplasm
Catalysed by: PLK3, protein serine/threonine kinase activity (EC 2.7.11.-)
PLK3 contributes to stabilizing phosphorylation of TP53 on serine residue S20 (Xie, Wang et al. 2001, Xie, Wu et al. 2001).
Evidence (PubMed): 11551930, 11447225
Next: step 19, step 11, step 17, step 8
Leads on, in another pathway, to: TP53 binds the TP53INP1 gene; TP53 binds the NLRC4 gene; TP53 binds the CASP10 gene; TP53 binds TNFRSF10A,TNFRSF10B,TNFRSF10C,TNFRSF10D genes; TP53 binds POU4F1; TP53 binds the BCL6 gene; TP53 binds the PCBP4 gene; TP53 binds the MDM2 gene; BRD7 binds TP53 and EP300; TP53 binds the TRIAP1 gene; ING2 recruits EP300 to TP53; TP53 binds the BTG2 gene; TP53 and CREBBP bind BNIP3L gene; TP53 binds POU4F2; TP53 binds the PMAIP1 (NOXA) promoter; TP53 binds the RABGGTA gene; TP53 in complex with EP300, PRMT1 and CARM1 binds the GADD45A promoter; TP53 binds the NDRG1 gene promoter; TP53 binds the RGCC gene; TP53 binds the complex of JMY, EP300 and TTC5; TP53 binds the PLAGL1 gene; TP53 binds the ARID3A gene; TP53 binds the APAF1 gene promoter; TP53 binds the STEAP3 gene; SMYD2 methylates TP53; TP53 or TP63 binds the GSDME gene; TP53 binds ZNF385A gene; TP53 binds the AIFM2 gene promoter; RNF34 or RFFL ubiquitinates phosphorylated TP53; TP53 binds the PMS2 gene; p53 family members bind ASPP1 or ASPP2; TP53 binds the E2F7 gene; SETD8 methylates TP53; TP53 binds the BID gene promoter; SETD9 methylates TP53; KAT6A and PML bind TP53; TP53 binds the IKBIP gene promoter; TP53 binds the CCNK gene; TP53 binds the CASP6 gene; TP53 and E2F4 bind the CDC25C gene; TP53 binds PPP1R13L; TP53 binds the DDB2 gene; TP53 binds the FANCC gene; TP53 and AP-1 bind the MSH2 promoter; TP53 binds the BCL2L14 gene; TP53 binds the PRDM1 gene; TP53 binds the PIDD1 gene; TP53 binds the PLK3 gene; TP53 or TP63 binds the PERP gene; TP53 binds ZNF385A; TP53 binds the BIRC5 gene; TP53 binds the PLK2 gene; TP53 binds the IGFBP3 gene; TP53 binds the MLH1 gene

Step 8. NOC2L binds TP53
Inputs: p-S15,S20-TP53 Tetramer + NOC2L
Outputs: NOC2L:p-S15,S20-TP53
Compartment: nucleoplasm
NOC2L (NIR) is an inhibitor of histone acetyltransferases that associates with TP53 (p53). NOC2L binding represses TP53-mediated transcriptional activation at TP53 target genes. One possible mechanism is the prevention of activating histone acetylation at TP53 target genes (Hublitz et al. 2005).
Where:
  NOC2L:p-S15,S20-TP53 = complex of p-S15,S20-TP53 Tetramer, NOC2L
Evidence (PubMed): 16322561
Next: step 9

Step 9. AURKB binds TP53
Inputs: NOC2L:p-S15,S20-TP53 + AURKB
Outputs: AURKB:NOC2L:p-S15,S20-TP53
Compartment: nucleoplasm
AURKB (Aurora kinase B) is recruited to TP53 (p53) through interaction with NOC2L (NIR) (Wu et al. 2011).
Where:
  AURKB:NOC2L:p-S15,S20-TP53 = complex of NOC2L:p-S15,S20-TP53, AURKB
Evidence (PubMed): 20959462
Next: step 10

Step 10. AURKB phosphorylates TP53
Inputs: AURKB:NOC2L:p-S15,S20-TP53 + 4 ATP
Outputs: 4 ADP + AURKB:NOC2L:p-S15,S20,S269,T284-TP53
Compartment: nucleoplasm
Catalysed by: AURKB:NOC2L:p-S15,S20-TP53, protein serine/threonine kinase activity (active unit: AURKB) (EC 2.7.11.-)
AURKB (Aurora kinase B) phosphorylates TP53 (p53) at serine residue S269 and threonine residue T284, which inhibits TP53 transcriptional activity (Wu et al. 2011).
Where:
  AURKB:NOC2L:p-S15,S20,S269,T284-TP53 = complex of p-S15,S20,S269,T284-TP53 Tetramer, NOC2L, AURKB
  p-S15,S20,S269,T284-TP53 Tetramer = complex of 4 p-S15,S20,S269,T284-TP53
  p-S15,S20,S269,T284-TP53: with O-phospho-L-serine at 20, O-phospho-L-serine at 15, O-phospho-L-serine at 269, O-phospho-L-threonine at 284
Evidence (PubMed): 20959462

Step 11. TP53INP1 and HIPK2 bind TP53
Inputs: p-S15,S20-TP53 Tetramer + p-HIPK2:PIN1 + TP53INP1
Outputs: TP53INP1:p-HIPK2:PIN1:p-S15,S20-TP53
Compartment: nucleoplasm
TP53INP1 (p53INP1) forms a complex with TP53 and its regulating kinase HIPK2 (Tomasini et al. 2003, Okamura et al. 2001). HIPK2 undergoes autophosphorylation in response to DNA damage, but the mechanism and the identity of autophosphorylation sites have not yet been fully elucidated (Bitomsky et al. 2013, Saul et al. 2013, Siepi et al. 2013). Autophosphorylation enables HIPK2 binding to PIN1. PIN1 likely facilitates a conformational change that enables HIPK2 to phosphorylate its targets, including TP53 (Bitomsky et al. 2013).
Where:
  p-HIPK2:PIN1 = complex of p-HIPK2, PIN1
  p-HIPK2: with phosphorylated residue
  TP53INP1:p-HIPK2:PIN1:p-S15,S20-TP53 = complex of p-S15,S20-TP53 Tetramer, p-HIPK2:PIN1, TP53INP1
Evidence (PubMed): 24145406, 12851404, 23485397, 11511362, 23000554
Follows, from another pathway: TP53 stimulates expression of TP53INP1
Next: step 12

Step 12. HIPK2 phosphorylates TP53
Inputs: TP53INP1:p-HIPK2:PIN1:p-S15,S20-TP53 + 4 ATP
Outputs: 4 ADP + p-S15,S20,S46-TP53 Tetramer + p-HIPK2:PIN1 + TP53INP1
Compartment: nucleoplasm
Catalysed by: TP53INP1:p-HIPK2:PIN1:p-S15,S20-TP53, protein serine/threonine kinase activity (active unit: p-HIPK2) (EC 2.7.11.-)
HIPK2, activated by autophosphorylation in response to DNA damage, phosphorylates TP53 (p53) at serine residue S46 (D'Orazi et al. 2002, Hofmann et al. 2002). A TP53 transcriptional target TP53INP1 facilitates TP53 phosphorylation at S46 in response to double strand breaks and, together with HIPK2, promotes the transcription of TP53 apoptotic gene targets (Okamura et al. 2001, Tomasini et al. 2003).
Where:
  p-S15,S20,S46-TP53 Tetramer = complex of 4 p-S15,S20,S46-TP53
  p-S15,S20,S46-TP53: with O-phospho-L-serine at 15, O-phospho-L-serine at 20, O-phospho-L-serine at 46
Evidence (PubMed): 12851404, 11780126, 11740489, 11511362
Leads on, in another pathway, to: TP53 binds the TP53AIP1 gene

Step 13. TP53 binds STK11 and NUAK1
Inputs: TP53 Tetramer + NUAK1 + STK11
Outputs: TP53 Tetramer:STK11:NUAK1
Compartment: nucleoplasm
In the presence of STK11 (LTKB1), TP53 associates with NUAK1 (Zeng and Berger 2006, Hou et al. 2011).
Where:
  TP53 Tetramer:STK11:NUAK1 = complex of TP53 Tetramer, NUAK1, STK11
Evidence (PubMed): 17108107, 21317932
Follows, from another pathway: TP53 forms homotetramers
Next: step 14

Step 14. STK11 (LKB1) phosphorylates NUAK1
Inputs: TP53 Tetramer:STK11:NUAK1 + ATP
Outputs: ADP + TP53 Tetramer:STK11:p-T211-NUAK1
Compartment: nucleoplasm
Catalysed by: TP53 Tetramer:STK11:NUAK1, protein serine/threonine kinase activity (active unit: STK11) (EC 2.7.11.-)
STK11 (LKB1) phosphorylates NUAK1 at threonine residue T211, resulting in NUAK1 activation (Hou et al. 2011).
Where:
  TP53 Tetramer:STK11:p-T211-NUAK1 = complex of TP53 Tetramer, p-T211-NUAK1, STK11
  p-T211-NUAK1: with O-phospho-L-threonine at 211
Evidence (PubMed): 21317932
Next: step 15

Step 15. NUAK1 phosphorylates TP53
Inputs: TP53 Tetramer:STK11:p-T211-NUAK1 + 8 ATP
Outputs: 8 ADP + p-S15,S392-TP53 Tetramer + p-T211-NUAK1 + STK11
Compartment: nucleoplasm
Catalysed by: TP53 Tetramer:STK11:p-T211-NUAK1, protein serine/threonine kinase activity (active unit: p-T211-NUAK1) (EC 2.7.11.-)
NUAK1, activated by STK11 (LKB1)-mediated phosphorylation on threonine residue T211, phosphorylates TP53 (p53) on serine residues S15 and S392, contributing to TP53-mediated transcriptional activation of the CDKN1A (p21) gene (Zeng and Berger 2006, Hou et al. 2011).
Where:
  p-S15,S392-TP53 Tetramer = complex of 4 p-S15,S392-TP53
  p-S15,S392-TP53: with O-phospho-L-serine at 15, O-phospho-L-serine at 392
Evidence (PubMed): 21317932

Step 16. CK2 binds FACT
Inputs: FACT complex + Casein kinase II
Outputs: CK2:FACT
Compartment: nucleoplasm
In response to UV radiation, the casein kinase II (CK2) complex associates with the FACT complex (Keller et al. 2001, Keller and Lu 2002).
Where:
  FACT complex = complex of SUPT16H, SSRP1
  Casein kinase II = complex of CSN2KA dimer, 2 CSNK2B
  CSN2KA dimer = any of CSNK2A1 dimer, CSNK2A1:CSNK2A2, CSNK2A2 dimer
  CSNK2A1 dimer = complex of 2 CSNK2A1
  CSNK2A1:CSNK2A2 = complex of CSNK2A1, CSNK2A2
  CSNK2A2 dimer = complex of 2 CSNK2A2
  CK2:FACT = complex of FACT complex, Casein kinase II
Evidence (PubMed): 11239457, 12393879
Next: step 17

Step 17. CK2:FACT phosphorylates TP53
Inputs: p-S15,S20-TP53 Tetramer + 4 ATP
Outputs: 4 ADP + p-S15,S20,S392-TP53 Tetramer
Compartment: nucleoplasm
Catalysed by: CK2:FACT, protein serine/threonine kinase activity (active unit: Casein kinase II) (EC 2.7.11.-)
Casein kinase II (CK2), associated with the FACT2 complex, phosphorylates TP53 (p53) at serine residue S392, enhancing transcriptional activity of TP53 in response to UV irradiation (Keller et al. 2001, Keller and Lu 2002).
Where:
  p-S15,S20,S392-TP53 Tetramer = complex of 4 p-S15,S20,S392-TP53
  p-S15,S20,S392-TP53: with O-phospho-L-serine at 20, O-phospho-L-serine at 15, O-phospho-L-serine at 392
Evidence (PubMed): 11239457, 12393879

Step 18. ATM phosphorylates DYRK2
Inputs: 2 ATP + DYRK2
Outputs: 2 ADP + p-T106,S442-DYRK2
Compartment: nucleoplasm
Catalysed by: p-S1981,Ac-K3016-ATM, protein serine/threonine kinase activity (EC 2.7.11.-)
Activated ATM kinase phosphorylates DYRK2 at threonine residue T106 (matching T33 in the shorter splicing isoform of DYRK2) and serine residue S442 (matching S369 in the shorter splicing isoform of DYRK2). ATM-mediated phosphorylation of DYRK2 prevents DYRK2 ubiquitination by MDM2 and the consequent DYRK2 degradation (Taira et al. 2010).
Where:
  p-T106,S442-DYRK2: with O-phospho-L-threonine at 106, O-phospho-L-serine at 442
Evidence (PubMed): 19965871
Follows, from another pathway: MRN activates ATM
Next: step 19

Step 19. DYRK2 phosphorylates TP53
Inputs: p-S15,S20-TP53 Tetramer + 4 ATP
Outputs: 4 ADP + p-S15,S20,S46-TP53 Tetramer
Compartment: nucleoplasm
Catalysed by: p-T106,S442-DYRK2, protein serine/threonine kinase activity (EC 2.7.11.-)
DYRK2 phosphorylates TP53 at serine residue S46 (Taira et al. 2007).
Evidence (PubMed): 17349958
Leads on, in another pathway, to: TP53 binds the TP53AIP1 gene

Step 20. CDK5 phosphorylates TP53
Inputs: TP53 Tetramer + 12 ATP
Outputs: 12 ADP + p-S15,S33,S46-TP53 Tetramer
Compartment: nucleoplasm
Catalysed by: p-Y15,S159-CDK5:p25, protein serine/threonine kinase activity (EC 2.7.11.-)
CDK5, in complex with cleaved CDK5R1 (p25), which ensures nuclear localization (Patrick et al. 1999, Lee et al. 2008), phosphorylates TP53 (p53) on serine residues S15, S33 and S46. CDK5-mediated phosphorylation of TP53 promotes transcription of pro-apoptotic genes and neuronal cell death (Zhang et al. 2002, Lee et al. 2007, Lee et al. 2008).
Where:
  p-S15,S33,S46-TP53 Tetramer = complex of 4 p-S15,S33,S46-TP53
  p-S15,S33,S46-TP53: with O-phospho-L-serine at 15, O-phospho-L-serine at 33, O-phospho-L-serine at 46
  p-Y15,S159-CDK5:p25 = complex of CDK5R1(99-307), p-Y15,S159-CDK5
  p-Y15,S159-CDK5: with O4'-phospho-L-tyrosine at 15, O-phospho-L-serine at 159
Evidence (PubMed): 17591690, 10500146, 12064478, 18490454, 10604467
Follows, from another pathway: TP53 forms homotetramers

Step 21. MAPKAPK5 phosphorylates TP53
Inputs: TP53 Tetramer + 4 ATP
Outputs: 4 ADP + p-S37-TP53 Tetramer
Compartment: nucleoplasm
Catalysed by: phospho-p38 MAPK:p-T-182-MAPKAPK5, protein serine/threonine kinase activity (active unit: p-T182-MAPKAPK5) (EC 2.7.11.-)
Activated MAPKAPK5 (PRAK) phosphorylates TP53 (p53) on serine residue S37, thereby activating it. MAPKAPK5-mediated phosphorylation of TP53 promotes growth arrest and senescence induced by oncogenic RAS, but is not needed for TP53-dependent growth arrest in response to DNA damage (Sun et al. 2007).
Where:
  p-S37-TP53 Tetramer = complex of 4 p-S37-TP53
  p-S37-TP53: with O-phospho-L-serine at 37
  phospho-p38 MAPK:p-T-182-MAPKAPK5 = complex of p-MAPK11/p-MAPK14, p-T182-MAPKAPK5
  p-MAPK11/p-MAPK14 = any of p-MAPK11-1, p-T180,Y182-MAPK14
  p-MAPK11-1: with O-phospho-L-threonine at 180, O4'-phospho-L-tyrosine at 182
  p-T180,Y182-MAPK14: with O-phospho-L-threonine at 180, O4'-phospho-L-tyrosine at 182
  p-T182-MAPKAPK5: with O-phospho-L-threonine at 182
Evidence (PubMed): 17254968
Follows, from another pathway: Active p38 MAPK phosphorylates MAPKAPK5; TP53 forms homotetramers

Step 22. TAF1 phosphorylates TP53
Inputs: TP53 Tetramer + 4 ATP
Outputs: 4 ADP + p-T55-TP53 Tetramer
Compartment: nucleoplasm
Catalysed by: TFIID, protein serine/threonine kinase activity (active unit: TAF1) (EC 2.7.11.-)
TAF1, the largest subunit of the transcription initiation factor TFIID complex, phosphorylates TP53 (p53) at threonine residue T55. TAF1-mediated phosphorylation of TP53 increases affinity of TP53 for the ubiquitin ligase MDM2, thus promoting TP53 degradation (Li et al. 2004).
Where:
  p-T55-TP53 Tetramer = complex of 4 p-T55-TP53
  p-T55-TP53: with O-phospho-L-threonine at 55
  TFIID = complex of TAF3, TAF12, TAF11, TAF9, TAF2, TAF4, TAF9B, TAF1,TAF1L, TAF5, TBP, TAF4B, TAF13, TAF7,TAF7L, TAF6, TAF15, TAF10, TAF8
  TAF1,TAF1L = any of TAF1, TAF1L
  TAF7,TAF7L = any of TAF7, TAF7L
Evidence (PubMed): 15053879
Follows, from another pathway: TP53 forms homotetramers

Step 23. AURKA phosphorylates TP53
Inputs: TP53 Tetramer + 4 ATP
Outputs: 4 ADP + p-S315-TP53 Tetramer
Compartment: nucleoplasm
Catalysed by: p-T288-AURKA:TPX2, protein serine/threonine kinase activity (active unit: p-T288-AURKA) (EC 2.7.11.-)
AURKA (Aurora kinase A) phosphorylates TP53 (p53) on serine residue S315. This leads to destabilization of TP53 by enhancing MDM2 binding (Katayama et al. 2004). Based on Xenopus studies, AURKA-mediated phosphorylation of TP53 occurs in the presence of AURKA activator TPX2 (Pascreau et al. 2009).
Where:
  p-S315-TP53 Tetramer = complex of 4 p-S315-TP53
  p-S315-TP53: with O-phospho-L-serine at 315
  p-T288-AURKA:TPX2 = complex of p-T288-AURKA, TPX2
  p-T288-AURKA: with O-phospho-L-threonine at 288
Evidence (PubMed): 14702041, 19121998
Follows, from another pathway: TP53 forms homotetramers

Step 24. CDK2 phosphorylates TP53
Inputs: TP53 Tetramer + 4 ATP
Outputs: 4 ADP + p-S315-TP53 Tetramer
Compartment: nucleoplasm
Catalysed by: CCNA:p-T160-CDK2, cyclin-dependent protein serine/threonine kinase activity (EC 2.7.11.22)
CDK2, bound to CCNA (cyclin A), phosphorylates TP53 on serine residue S315 (Luciani et al. 2000).
Where:
  CCNA:p-T160-CDK2 = complex of p-T160-CDK2, CCNA
  p-T160-CDK2: with O-phospho-L-threonine at 160
  CCNA = any of CCNA1, CCNA2
Evidence (PubMed): 10884347
Follows, from another pathway: TP53 forms homotetramers

Step 25. MDM2 ubiquitinates DYRK2
Inputs: Ubiquitin + DYRK2
Outputs: PolyUb-DYRK2
Compartment: nucleoplasm
Catalysed by: p-S166,S188-MDM2 dimer, p-S166,S188-MDM2:MDM4, ubiquitin protein ligase activity (EC 2.3.2.-)
MDM2 ubiquitinates DYRK2 in the nucleus, leading to proteasome-mediated degradation of DYRK2. This results in the removal of nuclear DYRK2 and exclusive localization of DYRK2 in the cytosol in the absence of DNA damage. ATM-mediated phosphorylation of DYRK2 prevents ubiquitination of DYRK2 by MDM2, leading to accumulation of nuclear DYRK2 (Taira et al. 2010).
Where:
  Ubiquitin = any of RPS27A(1-76), UBA52(1-76), UBB(1-76), UBB(77-152), UBB(153-228), UBC(1-76), UBC(77-152), UBC(153-228), UBC(229-304), UBC(305-380), UBC(381-456), UBC(457-532), UBC(533-608), UBC(609-684)
  PolyUb-DYRK2: with ubiquitinylated lysine
  p-S166,S188-MDM2 dimer, p-S166,S188-MDM2:MDM4 = any of p-S166,S188-MDM2 dimer, p-S166,S188-MDM2:MDM4
  p-S166,S188-MDM2 dimer = complex of 2 p-MDM2
  p-MDM2: with O-phospho-L-serine at 166, O-phospho-L-serine at 188
  p-S166,S188-MDM2:MDM4 = complex of MDM4, p-MDM2
Evidence (PubMed): 19965871
Follows, from another pathway: MDM2 forms homo- or heterodimers

Step 26. TP53 binds HIPK1
Inputs: TP53 Tetramer + HIPK1
Outputs: TP53 Tetramer:HIPK1
Compartment: nucleoplasm
TP53 (p53) forms a complex with a protein kinase HIPK1 (Kondo et al. 2003, Rey et al. 2013). HIPK1 may phosphorylate TP53 on an unidentified serine residue (Kondo et al. 2003). Binding to HIPK1 has been implicated in the negative regulation of TP53 activity (Kondo et al. 2003), but HIPK1 overexpression has also been implicated in the positive regulation of TP53 activity (Rey et al. 2013).
Where:
  TP53 Tetramer:HIPK1 = complex of TP53 Tetramer, HIPK1
Evidence (PubMed): 23676219, 12702766
Follows, from another pathway: TP53 forms homotetramers

Members (93): ATM, ATR, ATRIP, AURKA, AURKB, BARD1, BLM, BRCA1, BRIP1, CCNA1, CCNA2, CDK2, CDK5, CDK5R1, CHEK1, CHEK2, CSNK2A1, CSNK2A2, CSNK2B, DNA2, DYRK2, EXO1, HIPK1, HIPK2, HUS1, KAT5, MAPK11, MAPK14, MAPKAPK5, MDM2, MDM4, MRE11, NBN, NOC2L, NUAK1, PIN1, PLK3, PRKAA1, PRKAA2, PRKAB1, PRKAB2, PRKAG1, PRKAG2, PRKAG3, RAD1, RAD17, RAD50, RAD9A, RAD9B, RBBP8, RFC2, RFC3, RFC4, RFC5, RHNO1, RMI1, RMI2, RPA1, RPA2, RPA3, RPS27A, SSRP1, STK11, SUPT16H, TAF1, TAF10, TAF11, TAF12, TAF13, TAF15, TAF1L, TAF2, TAF3, TAF4, TAF4B, TAF5, TAF6, TAF7, TAF7L, TAF8, TAF9, TAF9B, TBP, TOP3A, TOPBP1, TP53, TP53INP1, TP53RK, TPX2, UBA52, UBB, UBC, WRN

These steps make up the pathway: Regulation of TP53 Activity through Phosphorylation
Reactome R-HSA-6804756; GO: regulation of signal transduction by p53 class mediator (GO:1901796)

Part of: Regulation of TP53 Activity

Phosphorylation of TP53 (p53) at the N-terminal serine residues S15 and S20 plays a critical role in protein stabilization as phosphorylation at these sites interferes with binding of the ubiquitin ligase MDM2 to TP53. Several different kinases can phosphorylate TP53 at S15 and S20. In response to double strand DNA breaks, S15 is phosphorylated by ATM (Banin et al. 1998, Canman et al. 1998, Khanna et al. 1998), and S20 by CHEK2 (Chehab et al. 1999, Chehab et al. 2000, Hirao et al. 2000). DNA damage or other types of genotoxic stress, such as stalled replication forks, can trigger ATR-mediated phosphorylation of TP53 at S15 (Lakin et al. 1999, Tibbetts et al. 1999) and CHEK1-mediated phosphorylation of TP53 at S20 (Shieh et al. 2000). In response to various types of cell stress, NUAK1 (Hou et al. 2011), CDK5 (Zhang et al. 2002, Lee et al. 2007, Lee et al. 2008), AMPK (Jones et al. 2005) and TP53RK (Abe et al. 2001, Facchin et al. 2003) can phosphorylate TP53 at S15, while PLK3 (Xie, Wang et al. 2001, Xie, Wu et al. 2001) can phosphorylate TP53 at S20.
Phosphorylation of TP53 at serine residue S46 promotes transcription of TP53-regulated apoptotic genes rather than cell cycle arrest genes. Several kinases can phosphorylate S46 of TP53, including ATM-activated DYRK2, which, like TP53, is targeted for degradation by MDM2 (Taira et al. 2007, Taira et al. 2010). TP53 is also phosphorylated at S46 by HIPK2 in the presence of the TP53 transcriptional target TP53INP1 (D'Orazi et al. 2002, Hofmann et al. 2002, Tomasini et al. 2003). CDK5, in addition to phosphorylating TP53 at S15, also phosphorylates it at S33 and S46, which promotes neuronal cell death (Lee et al. 2007).
MAPKAPK5 (PRAK) phosphorylates TP53 at serine residue S37, promoting cell cycle arrest and cellular senescence in response to oncogenic RAS signaling (Sun et al. 2007).
NUAK1 phosphorylates TP53 at S15 and S392, and phosphorylation at S392 may contribute to TP53-mediated transcriptional activation of cell cycle arrest genes (Hou et al. 2011). S392 of TP53 is also phosphorylated by the complex of casein kinase II (CK2) bound to the FACT complex, enhancing transcriptional activity of TP53 in response to UV irradiation (Keller et al. 2001, Keller and Lu 2002).
The activity of TP53 is inhibited by phosphorylation at serine residue S315, which enhances MDM2 binding and degradation of TP53. S315 of TP53 is phosphorylated by Aurora kinase A (AURKA) (Katayama et al. 2004) and CDK2 (Luciani et al. 2000). Interaction with MDM2 and the consequent TP53 degradation is also increased by phosphorylation of TP53 threonine residue T55 by the transcription initiation factor complex TFIID (Li et al. 2004).
Aurora kinase B (AURKB) has been shown to phosphorylate TP53 at serine residue S269 and threonine residue T284, which is possibly facilitated by the binding of the NIR co-repressor. AURKB-mediated phosphorylation was reported to inhibit TP53 transcriptional activity through an unknown mechanism (Wu et al. 2011). A putative direct interaction between TP53 and AURKB has also been described and linked to TP53 phosphorylation and S183, T211 and S215 and TP53 degradation (Gully et al. 2012).
Evidence (PubMed): 9733514, 10673501, 22611192, 14702041, 12393879, 12064478, 10570149, 9925639, 11780126, 11551930, 10673500, 11447225, 15053879, 11239457, 17591690, 15866171, 11546806, 9733515, 10435622, 17349958, 10710310, 21317932, 9843217, 12851404, 11740489, 19965871, 20959462, 18490454, 12914926, 10884347